A compound

Properties:
  Formula: C20H29N3O2
  Exact mass: 343.226
  Mol weight: 343.4632

This compound is Dibucaine.
KEGG compound C07879

Comment:
  Same as: D00733

Cross-references:
  CAS: 85-79-0
  PubChem: 10081
  ChEBI: 247956
  NIKKAJI: J3.887C
